Pathway figure: Working model for the function of Sulf1 and CG4096 in the Egfr pathway
Paper: New Negative Feedback Regulators of Egfr Signaling in Drosophila. Jonathan P. Butchar, et al. Genetics. 2012 Aug;191(4):1213-1226. PMC3416002, F7
Automatic matches of the figure's words to Drosophila melanogaster gene names (unchecked): spi, vn, Krn, Sulf1

Caption: Working model for the function of Sulf1 and CG4096 in the Egfr pathway. A schematic of the Egfr pathway is shown with Vn binding to the receptor (the other ligands are also likely to be involved), which leads to activation of the pathway and expression of the Sulf1 and CG4096 genes. Sulf1 blocks binding of Vn to HSPG by removing 6-O sulfates. We hypothesize this is inhibitory because binding of Vn to HSPG facilitates interaction with the receptor. CG4096 negatively regulates the pathway by masking the EGF ligands by an unknown mechanism that may be direct or involve an additional factor (X). X could also be a ligand activator that CG4096 inhibits.
